Visual signal transduction: Cones
Signed pathway graph from NCI-PID. Organism: Homo sapiens.

- cGMP/Cone CNG Channel activates or gives rise to (+) Cone CNG Channel; GMP (4 units); Ca2+; Na +
- ATP activates or gives rise to (+) ADP; Cone Metarhodopsin II
- GCAP Family is released or formed from GCAP Family/Ca ++
- Lecithin activates or gives rise to (+) 2-acylglycerophosphocholine; all-trans-retinylester
- NADPH activates or gives rise to (+) NADP; all-trans-retinol
- SLC24A2 activates or gives rise to (+) Ca2+; Na + (4 Units)
- GRK1 activates or gives rise to (+) Cone Metarhodopsin II
- GRK7 activates or gives rise to (+) Cone Metarhodopsin II
- GTP activates or gives rise to (+) cGMP
- GC1/GCAP Family is a complex of GCAP Family, GUCY2D
- GC1/GCAP Family activates or gives rise to (+) cGMP
- GC2/GCAP Family is a complex of GCAP Family, GUCY2F
- GC2/GCAP Family activates or gives rise to (+) cGMP
- LRAT activates or gives rise to (+) all-trans-retinylester
- RDH12 activates or gives rise to (+) all-trans-retinol
- RDH5 activates or gives rise to (+) 11-cis-retinal
- RPE65 activates or gives rise to (+) 11-cis-retinol
- absorption of light activates or gives rise to (+) Cone Metarhodopsin II
- GNAT2/GTP is a complex of Cone Metarhodopsin II/Cone Transducin
- PDE6C is released or formed from GNAT2/GTP, Cone PDE6
- PDE6C activates or gives rise to (+) GMP (4 units)
- PDE6H/GNAT2/GTP is a complex of GNAT2/GTP, Cone PDE6
- PDE6H/GNAT2/GTP activates or gives rise to (+) GMP (4 units)
- Cone PDE6 is a complex of RGS9-1/Gbeta5/R9AP, PDE6C, PDE6H/GNAT2/GTP
- GNAT2/GDP is a complex of PDE6C, PDE6H/GNAT2/GTP
- phosphate is released or formed from PDE6C, PDE6H/GNAT2/GTP
- all-trans-retinol activates or gives rise to (+) 2-acylglycerophosphocholine; all-trans-retinylester
- all-trans-retinylester activates or gives rise to (+) 11-cis-retinol
- 11-cis-retinol activates or gives rise to (+) 11-cis-retinal
- ARR3 is released or formed from Cone Metarhodopsin II/X-Arrestin
- Cone Metarhodopsin II/X-Arrestin is a complex of ARR3, Cone Metarhodopsin II
- all-trans-retinal is released or formed from Cone Metarhodopsin II, Cone Metarhodopsin II/X-Arrestin
- all-trans-retinal activates or gives rise to (+) NADP; all-trans-retinol
- Ca2+ is released or formed from GCAP Family/Ca ++
- Ca2+ activates or gives rise to (+) K +
- K + activates or gives rise to (+) K +; Ca2+
- Cone Transducin is a complex of GNB3/GNGT2, GNAT2/GDP
- Cone Metarhodopsin II/Cone Transducin is a complex of Cone Metarhodopsin II, Cone Transducin
- GNB3/GNGT2 is a complex of Cone Metarhodopsin II/Cone Transducin
- Cone Metarhodopsin II is a complex of Cone Metarhodopsin II/Cone Transducin
- Cone Metarhodopsin II activates or gives rise to (+) ADP; Cone Metarhodopsin II
- Cone pigment (S/M/L) is released or formed from Cone Metarhodopsin II, Cone Metarhodopsin II/X-Arrestin
- Cone Visual Pigment is a complex of 11-cis-retinal, Cone pigment (S/M/L)
- Cone Visual Pigment activates or gives rise to (+) Cone Metarhodopsin II

Genes (15): ARR3, GNAT2, GNB3, GNGT2, GRK1, GRK7, GUCY2D, GUCY2F, LRAT, PDE6C, PDE6H, RDH12, RDH5, RPE65, SLC24A2